FR901512 biosynthetic gene cluster (FunBGCs FBGC00621)

Organism: Xylariales sp. No.14919
Core enzymes: HR-PKS

Genes, in cluster order
- frlD (ANO14919_109940; GAW21475.1): acyltransferase FrlD
- frlG (ANO14919_109950; GAW21476.1): thioesterase FrlG
- frlC (ANO14919_109960; GAW21477.1): trans-acting enoylreductase FrlC
- frlA (ANO14919_109970; GAW21478.1): cytochrome P450 monooxygenase FrlA
- frlB (ANO14919_109980; GAW21479.1): polyketide synthase FrlB
- frlH (ANO14919_109990; GAW21480.1): HMG-CoA reductase FrlH
- frlE (ANO14919_110000; GAW21481.1): transcription factor FrlE

References: PMID 30403849, doi:10.1021/acssynbio.8b00392